Organism: Staphylococcus aureus (strain MSSA476)

Member: Elongation factor P, gene efp (SAS1467), UniProt Q6G937
  Location: Cytoplasm
  Function: Involved in peptide bond synthesis. Stimulates efficient translation and peptide-bond synthesis on native or reconstituted 70S ribosomes in vitro. Probably functions indirectly by altering the affinity of the ribosome for aminoacyl-tRNA, thus increasing their reactivity as acceptors for peptidyl transferase.
  Evidence for the pathway: by sequence model

Pathway: polypeptide chain elongation (protein biosynthesis) in Staphylococcus aureus (strain MSSA476).
